Ligand: ANGPT4
Organism: Homo sapiens
Protein name: Angiopoietin-4

Receptors in cell-cell communication lists:
- TEK (Angiopoietin-1 receptor): listed by Baccin 2019 (via LIANA), CellCall (via LIANA), CellPhoneDB v5, CellTalkDB, Cellinker (via LIANA), ConnectomeDB2025, EMBRACE (via LIANA), Guide to Pharmacology (via LIANA), ICELLNET v2, LIANA consensus, LRdb, NicheNet v1, NicheNet v2, OmniPath ligrecextra, Ramilowski 2015, connectomeDB2020, iTALK; Signaling by Angiopoietin; ligand-receptor; Growth factor; secreted ligand; literature supported; stimulation; PMID 9723709, 10051567, 15284220, 23331499, 21071413, 18988627, 20708158
- TIE1 (Tyrosine-protein kinase receptor Tie-1): listed by CellTalkDB, ConnectomeDB2025, EMBRACE (via LIANA), LIANA consensus, LRdb, NicheNet v1, NicheNet v2, OmniPath ligrecextra, Ramilowski 2015, iTALK; putative; predicted; stimulation; PMID 15851516, 10051567, 23331499